Automatic matches of the figure's words to Homo sapiens gene names (unchecked): ACAT2, LPL, HSD17B12, HACD2, ELOVL6, HADHB, HADH, SLC27A4, LEP, SCD

Caption: The regulatory networks of DEGs and DMs based on KEGG Markup Language (KGML) in subcutaneous fat of FYs and MYs. Triangles represent metabolites, circles represent genes, and rectangles represent pathway names. Red denotes the upregulated gene or metabolite, and green denotes the downregulated gene or metabolite.
Paper: Effect of Gender to Fat Deposition in Yaks Based on Transcriptomic and Metabolomics Analysis. Lin Xiong, et al. Front Cell Dev Biol. 2021;9:653188. PMC8421605, F4
Pathway figure: Effect of Gender to Fat Deposition in Yaks Based on Transcriptomic and Metabolomics Analysis
